stf (ZFIN:ZDB-GENE-070117-2408)
GO-CAM causal activity model. Organism: Danio rerio.

Annotated activities:
- ZDB-GENE-070117-2408 acts causally upstream of or within digestive tract development [PMID 9007249]